Receptor: GRIN2A
Organism: Homo sapiens
Protein name: Glutamate receptor ionotropic, NMDA 2A

Ligands in cell-cell communication lists:
- IL16 (Pro-interleukin-16): listed by CellPhoneDB (via LIANA), CellTalkDB, LIANA consensus, NicheNet v1, NicheNet v2, Qiao 2014; predicted; PMID 32103204
- D-Serine: listed by MEBOCOST, MetaLinksDB; metabolite receptor; metabolite activation; metabolite inhibition; score 911
- Glycine: listed by MEBOCOST, MetaLinksDB; metabolite receptor; metabolite activation; metabolite inhibition; score 991
- L-Aspartic acid: listed by MEBOCOST, MetaLinksDB; metabolite receptor; metabolite activation; score 915
- L-Glutamic acid: listed by MEBOCOST, MetaLinksDB; metabolite receptor; metabolite activation; score 986
- Calcium: listed by MetaLinksDB; metabolite activation; score 924
- Glu (made or released through GLS+SLC17A6+SLC17A7+SLC17A8): listed by NeuronChatDB; Neurotransmitter
- Halothane: listed by MetaLinksDB; metabolite inhibition; score 825
- Meperidine: listed by MetaLinksDB; metabolite inhibition; score 800